MNXR120239: 3-hydroxyacyl-[acyl-carrier-protein] dehydratase

Reaction: a (3R,5Z)-3-hydroxy-tetradec-5-enoyl-[acp] = a (2E,5Z)-tetradeca-2,5-dienoyl-[acp] + H2O
Mass and charge balanced.
Compounds:
- a (3R,5Z)-3-hydroxy-tetradec-5-enoyl-[acp] (MNXM147397; metacycM:3R-5Z-3-hydroxy-tetradec-5-enoyl-ACPs), C28H49N3O10PS*2, charge -1, SMILES [*]N[C@@H](COP(=O)([O-])OCC(C)(C)[C@@H](O)C(=O)NCCC(=O)NCCSC(=O)C[C@H](O)C/C=C\CCCCCCCC)C([*])=O
- a (2E,5Z)-tetradeca-2,5-dienoyl-[acp] (MNXM147899; metacycM:2E-5Z-tetradeca-2-5-dienoyl-ACPs), C28H47N3O9PS*2, charge -1, SMILES [*]N[C@@H](COP(=O)([O-])OCC(C)(C)[C@@H](O)C(=O)NCCC(=O)NCCSC(=O)/C=C/C/C=C\CCCCCCCC)C([*])=O
- H2O (WATER; mnx:WATER), H2O, charge 0, SMILES [H]O[H]
EC numbers: 4.2.1.59 (3-hydroxyacyl-[acyl-carrier-protein] dehydratase)

The same reaction in each source database:
- MetaCyc RXN-16619: a (3R,5Z)-3-hydroxy-tetradec-5-enoyl-[acp] => a (2E,5Z)-tetradeca-2,5-dienoyl-[acp] + H2O
- ModelSEED rxn44044: 3R-5Z-3-hydroxy-tetradec-5-enoyl-ACPs = H2O + 2E-5Z-tetradeca-2-5-dienoyl-ACPs
